Organism: Homo sapiens
Source: OmniPath curated transcription factor targets

Targets, with the resources that list them (25):
- CDKN1A (cyclin dependent kinase inhibitor 1A): CollecTRI, DoRothEA, TRRUST; PMID 15566959
- BIRC3 (baculoviral IAP repeat containing 3): ARACNe-GTEx, CollecTRI, DoRothEA, ExTRI, JASPAR, TRRUST; PMID 11880364, 12414938, 23271966
- ICAM1 (intercellular adhesion molecule 1): CollecTRI, DoRothEA, DoRothEA-A, ExTRI, HTRI, HTRIdb, NTNU.Curated, RegNetwork, TRED, TRRUST; PMID 10706725, 10837365, 10926553, 7957928, 9056676, 9442377
- CD74 (CD74 molecule): CollecTRI, DoRothEA, HTRI, HTRIdb; PMID 8164652
- IL6 (interleukin 6): CollecTRI, CytReg, DoRothEA, ExTRI, GEREDB, RegNetwork, TRED, TRRUST; PMID 11160296, 11564778, 12426000, 1372388, 16688168, 17513725, 17982049, 19122653 and 2 more
- KLK3 (kallikrein related peptidase 3): CollecTRI, DoRothEA, TRRUST; PMID 17011549
- EPHB2 (EPH receptor B2): CollecTRI, DoRothEA, DoRothEA-A, ExTRI, GEREDB, HTRI, HTRIdb, JASPAR, TRRUST; PMID 19621336
- SOD2 (superoxide dismutase 2): CollecTRI, DoRothEA, ExTRI, GEREDB, TRRUST; PMID 11289144, 11880364, 12080470, 16027730, 17072339
- BCL2A1 (BCL2 related protein A1): CollecTRI, DoRothEA, TRRUST; PMID 11880364
- CRP (C-reactive protein): CollecTRI, DoRothEA, DoRothEA-A, ExTRI, HTRI, HTRIdb, TRRUST; PMID 11160296, 12667216, 14522018, 17335903, 18684932
- IL2RA (interleukin 2 receptor subunit alpha): CollecTRI, DoRothEA, ExTRI, NTNU.Curated, RegNetwork, TRED, TRRUST; PMID 10221648, 1508203, 7636248
- CCL5 (C-C motif chemokine ligand 5): CollecTRI, CytReg, DoRothEA, ExTRI, RegNetwork, TRED, TRRUST; PMID 11259372, 12820969, 16707500, 17705131, 20058312, 9120310
- IER3 (immediate early response 3): CollecTRI, DoRothEA, DoRothEA-A, ExTRI, HTRI, HTRIdb, NTNU.Curated, TRRUST; PMID 12360408
- TNFAIP3 (TNF alpha induced protein 3): ARACNe-GTEx, CollecTRI, DoRothEA, JASPAR, TRRUST; PMID 11880364
- CD40LG (CD40 ligand): CollecTRI, DoRothEA, DoRothEA-A, HTRI, HTRIdb, RegNetwork, TRED, TRRUST; PMID 11160303
- F3 (coagulation factor III, tissue factor): CollecTRI, DoRothEA, ExTRI, NTNU.Curated, RegNetwork, TRED, TRRUST; PMID 11057875, 7615158, 9081693
- IL10 (interleukin 10): CollecTRI, DoRothEA, TRRUST; PMID 9310124
- IL2 (interleukin 2): CollecTRI, CytReg, DoRothEA, ExTRI, RegNetwork, TRED, TRRUST; PMID 11254713, 11313336, 11917142, 12646638, 15079071, 16585559, 17182554, 17641034 and 20 more
- CSRP1 (cysteine and glycine rich protein 1): CollecTRI, DoRothEA, JASPAR, RegNetwork, SIGNOR, TRED, TRRUST; PMID 14522018
- IFNG (interferon gamma): CollecTRI, CytReg, DoRothEA, DoRothEA-A, ExTRI, HTRI, HTRIdb, RegNetwork, TRED; PMID 1542667, 16481345, 17012234, 23195252, 7957928, 9374532
- SELE (selectin E): CollecTRI, DoRothEA, DoRothEA-A, ExTRI, HTRI, HTRIdb, JASPAR, TRRUST; PMID 12408953
- IL12B (interleukin 12B): CollecTRI, CytReg, DoRothEA, ExTRI, RegNetwork, TRED, TRRUST; PMID 10657616, 10940886, 11058167, 12077291, 14976188, 15251981, 15270850, 15482860 and 15 more
- CR2 (complement C3d receptor 2): CollecTRI, DoRothEA, HTRI, HTRIdb; PMID 12444129
- IL1B (interleukin 1 beta): CollecTRI, CytReg, DoRothEA, ExTRI, RegNetwork, TRED, TRRUST; PMID 14670622, 17082635, 19122653, 19690169, 20975042, 23195252, 8413223, 8910763
- CCL2 (C-C motif chemokine ligand 2): CollecTRI, CytReg, DoRothEA, DoRothEA-A, ExTRI, HTRI, HTRIdb, RegNetwork, TRED, TRRUST; PMID 10469356, 10614622, 11716760, 12218154, 16325549, 20038977, 9388261

Transcription factor: REL (REL proto-oncogene, NF-kB subunit)
